4-hydroxy-N-desmethyltamoxifen
Mus musculus, Comparative Toxicogenomics Database, MeSH C055492

4-hydroxy-N-desmethyltamoxifen results in decreased phosphorylation of protein:
- Mapk1, Mapk3 (PMID 28947257)

Effects on cell and tissue processes:
- 4-hydroxy-N-desmethyltamoxifen results in decreased cell population proliferation, in Skin, Cell Line, Tumor (PMID 28947257)
